Apoferritin + n Fe3+ <=> Ferritin
KEGG reaction R09422

[Equation]
Apoferritin + n Fe3+ <=> Ferritin

[Compounds]
- Apoferritin (C05779)
- Fe3+ (C14819, Fe)
- Ferritin (C19608)

[Pathways]
- Porphyrin metabolism (map00860)
